Reaction: 1-18:1(9Z)-2-lysophosphatidylcholine (MNXM1091652) + (9Z)-octadecenoyl-CoA (MNXM1364155) = Phosphatidylcholine(18:1(9Z)/18:1(9Z)) (MNXM1093776) + CoA (MNXM727276)
Not balanced or not checked.
Compounds:
- 1-18:1(9Z)-2-lysophosphatidylcholine (MNXM1091652; biggM:1agpc181)
- (9Z)-octadecenoyl-CoA (MNXM1364155; chebi:57387), C39H64N7O17P3S, charge -4, SMILES CCCCCCCC/C=C\CCCCCCCC(=O)SCCNC(=O)CCNC(=O)[C@H](O)C(C)(C)COP(=O)([O-])OP(=O)([O-])OC[C@H]1O[C@@H](N2C=NC3=C2N=CN=C3N)[C@H](O)[C@@H]1OP(=O)([O-])[O-]
- Phosphatidylcholine(18:1(9Z)/18:1(9Z)) (MNXM1093776; biggM:pc181_9)
- CoA (MNXM727276; chebi:57287), C21H32N7O16P3S, charge -4, SMILES CC(C)(COP(=O)([O-])OP(=O)([O-])OC[C@H]1O[C@@H](N2C=NC3=C2N=CN=C3N)[C@H](O)[C@@H]1OP(=O)([O-])[O-])[C@@H](O)C(=O)NCCC(=O)NCCS

The same reaction in each source database:
- BiGG: Coenzyme A + Phosphatidylcholine(18:1(9Z)/18:1(9Z)) = Octadecenoyl-CoA (n-C18:1CoA) + 1-18:1(9Z)-2-lysophosphatidylcholine

Names: 2-lysophosphatidylcholine O-acyl transferase (18:1(9Z)/18:1(9Z))

Source identifiers: BiGG LPCAT_OLE_OLE_sn2_c
MetaNetX MNXR159310
